Prdx6b (MGI:MGI:1336888)
Organism: Mus musculus
Type: Gene Ontology causal activity model

Other statements:
- Prdx6b (located in mitochondrion) [high throughput direct assay: PMID 18614015]